RHEA:70923: (R)-noradrenaline(out) + chloride(out) + Na(+)(out) = (R)-noradrenaline(in) + chloride(in) + Na(+)(in)

Left side:
- (R)-noradrenaline [(R)-noradrenaline(1+)] (outside): CHEBI:72587; formula C8H12NO3, charge 1; SMILES [NH3+]C[C@H](O)c1ccc(O)c(O)c1
- chloride (outside): CHEBI:17996; formula Cl, charge -1; SMILES [Cl-]
- Na(+) [sodium(1+)] (outside): CHEBI:29101; formula Na, charge 1; SMILES [Na+]
Right side:
- (R)-noradrenaline [(R)-noradrenaline(1+)] (inside): CHEBI:72587; formula C8H12NO3, charge 1; SMILES [NH3+]C[C@H](O)c1ccc(O)c(O)c1
- chloride (inside): CHEBI:17996; formula Cl, charge -1; SMILES [Cl-]
- Na(+) [sodium(1+)] (inside): CHEBI:29101; formula Na, charge 1; SMILES [Na+]
Reaction SMILES (left to right): [NH3+]C[C@H](O)C1=CC(O)=C(O)C=C1.[Cl-].[Na+]>>[NH3+]C[C@H](O)C1=CC(O)=C(O)C=C1.[Cl-].[Na+]
Status: approved, transport across a membrane, chemically balanced.
Cross-references: Reactome R-HSA-443997.3

Enzymes curated in Swiss-Prot (8 proteins, 5 organisms):
- Bos taurus (Bovine): SLC6A3, Sodium-dependent dopamine transporter (P27922; by similarity); SLC6A2, Sodium-dependent noradrenaline transporter (P51143; experimental; PMID:8150077)
- Homo sapiens (Human): SLC6A2, Sodium-dependent noradrenaline transporter (P23975; experimental; PMID:11875370, PMID:2008212, PMID:39048818, PMID:8125921); SLC6A3, Sodium-dependent dopamine transporter (Q01959; by similarity)
- Mus musculus (Mouse): Slc6a2, Sodium-dependent noradrenaline transporter (O55192; experimental; PMID:16269905); Slc6a3, Sodium-dependent dopamine transporter (Q61327; by similarity)
- Rattus norvegicus (Rat): Slc6a3, Sodium-dependent dopamine transporter (P23977; experimental; PMID:8125921)
- Macaca fascicularis (Crab-eating macaque) (Cynomolgus monkey): SLC6A3, Sodium-dependent dopamine transporter (Q9GJT6; by similarity)

Literature: PMID:2008212, PMID:8125921
